# Metabolic pathways (part 29 of 40)
KEGG reference pathway map01100

Further reactions:
- alpha,alpha'-Trehalose 6-phosphate <=> D-Glucose. Reaction R00837: H2O + alpha,alpha'-Trehalose 6-phosphate <=> D-Glucose + D-Glucose 6-phosphate [EC 3.2.1.122, 3.2.1.93]. Catalysed by trehalose-6-phosphate hydrolase (treC, K01226); maltose-6'-phosphate glucosidase (glvA, K01232).
- alpha,alpha'-Trehalose 6-phosphate <=> alpha,alpha-Trehalose. Reaction R02778: alpha,alpha'-Trehalose 6-phosphate + H2O <=> alpha,alpha-Trehalose + Orthophosphate [EC 3.1.3.12]. Catalysed by trehalose 6-phosphate phosphatase (otsB, K01087); trehalose 6-phosphate synthase/phosphatase (TPS, K16055).
- UDP-glucose <=> Cellulose. Reaction R02889: UDP-glucose + Cellulose <=> UDP + Cellulose [EC 2.4.1.12]. Catalysed by cellulose synthase (UDP-forming) (bcsA, K00694).
- Cellulose <=> Cellobiose. Reaction R02886: Cellulose + H2O <=> Cellulose + Cellobiose [EC 3.2.1.91]. Catalysed by cellulose 1,4-beta-cellobiosidase (CBH1, K01225); cellulose 1,4-beta-cellobiosidase (CBH2, cbhA, K19668).
- Cellobiose <=> D-Glucose. Reaction R00306: Cellobiose + H2O <=> 2 D-Glucose [EC 3.2.1.21, 3.2.1.74]. Catalysed by beta-glucosidase (K01188); beta-glucosidase (bglX, K05349); beta-glucosidase (bglB, K05350).
- Cellobiose <=> D-Glucose 1-phosphate. Reaction R00952: Cellobiose + Orthophosphate <=> D-Glucose 1-phosphate + D-Glucose [EC 2.4.1.20]. Catalysed by cellobiose phosphorylase (K00702).
- Cellulose <=> GDP-glucose. Reaction R02890: GDP + Cellulose <=> GDP-glucose + Cellulose [EC 2.4.1.29]. Enzyme: cellulose synthase (GDP-forming).
- Cellulose <=> Cellodextrin. Reaction R11307: Cellulose + H2O <=> Cellulose + Cellodextrin [EC 3.2.1.4]. Catalysed by endoglucanase (K01179); cellulase (CELB, K19357).
- Cellodextrin <=> Cellobiose. Reaction R02887: Cellodextrin + (n-2) H2O <=> (n-2) D-Glucose + Cellobiose [EC 3.2.1.21, 3.2.1.74]. Catalysed by beta-glucosidase (K01188); beta-glucosidase (bglX, K05349); beta-glucosidase (bglB, K05350).
- Reaction R11308: Cellodextrin <=> Cellobiose [EC 3.2.1.4, 3.2.1.91]. Catalysed by endoglucanase (K01179); cellulose 1,4-beta-cellobiosidase (CBH1, K01225); cellulase (CELB, K19357); cellulose 1,4-beta-cellobiosidase (CBH2, cbhA, K19668).
- UDP-glucose <=> 1,3-beta-D-Glucan. Reaction R03118: UDP-glucose + 1,3-beta-D-Glucan <=> UDP + 1,3-beta-D-Glucan [EC 2.4.1.34]. Catalysed by 1,3-beta-glucan synthase (K00706).
- 1,3-beta-D-Glucan <=> D-Glucose. Reaction R00308: 1,3-beta-D-Glucan + H2O <=> D-Glucose + 1,3-beta-D-Glucan [EC 3.2.1.39, 3.2.1.58]. Catalysed by glucan endo-1,3-beta-D-glucosidase (EGLC, K01199); glucan 1,3-beta-glucosidase (K01210); glucan endo-1,3-beta-glucosidase 1/2/3 (GN1_2_3, K19891); glucan endo-1,3-beta-glucosidase 4 (GN4, K19892); glucan endo-1,3-beta-glucosidase 5/6 (GN5_6, K19893).
- UDP-glucose <=> beta-D-Glucoside. Reaction R03526: UDP-glucose + ROH <=> UDP + beta-D-Glucoside [EC 2.4.1.35]. Enzyme: phenol beta-glucosyltransferase.
- beta-D-Glucoside <=> D-Glucose. Reaction R03527: beta-D-Glucoside + H2O <=> D-Glucose + ROH [EC 3.2.1.21]. Catalysed by beta-glucosidase (K01188); beta-glucosidase (bglX, K05349); beta-glucosidase (bglB, K05350).
- UDP-glucose <=> alpha,alpha-Trehalose. Reaction R11306: UDP-glucose + D-Glucose <=> alpha,alpha-Trehalose + UDP [EC 2.4.1.245]. Catalysed by trehalose synthase (treT, K13057).
- UDP-glucuronate <=> UDP-apiose. Reaction R01386: UDP-glucuronate <=> UDP-apiose + CO2. Catalysed by UDP-apiose/xylose synthase (AXS, K12449).
- UDP-glucuronate <=> D-Glucuronate. Reaction R08615: UDP-glucuronate + H2O <=> UDP + D-Glucuronate [EC 2.4.1.17]. Catalysed by glucuronosyltransferase (UGT, K00699).
- D-Glucuronate <=> D-Glucuronolactone. Reaction R01483: D-Glucuronolactone + H2O <=> D-Glucuronate [EC 3.1.1.19]. Enzyme: uronolactonase.
- D-Glucuronolactone <=> D-Glucarate. Reaction R02957: D-Glucuronolactone + NAD+ + 2 H2O <=> D-Glucarate + NADH + H+ [EC 1.2.1.3]. Catalysed by aldehyde dehydrogenase (NAD+) (ALDH, K00128); aldehyde dehydrogenase family 9 member A1 (ALDH9A1, K00149); aldehyde dehydrogenase family 7 member A1 (ALDH7A1, K14085).
- D-Glucarate <=> 5-Dehydro-4-deoxy-D-glucarate. Reaction R02752: D-Glucarate <=> 5-Dehydro-4-deoxy-D-glucarate + H2O [EC 4.2.1.40]. Catalysed by glucarate dehydratase (gudD, K01706).
- 5-Dehydro-4-deoxy-D-glucarate <=> 2,5-Dioxopentanoate. Reaction R02279: 5-Dehydro-4-deoxy-D-glucarate <=> 2,5-Dioxopentanoate + H2O + CO2 [EC 4.2.1.41]. Catalysed by 5-dehydro-4-deoxyglucarate dehydratase (kdgD, K01707).
- 2,5-Dioxopentanoate <=> 2-Oxoglutarate. Reaction R11768: 2,5-Dioxopentanoate + NAD+ + H2O <=> 2-Oxoglutarate + NADH + H+ [EC 1.2.1.-]. Catalysed by alpha-ketoglutaric semialdehyde dehydrogenase (xylA, K22187).
- 5-Dehydro-4-deoxy-D-glucarate <=> 2-Hydroxy-3-oxopropanoate. Reaction R02754: 5-Dehydro-4-deoxy-D-glucarate <=> Pyruvate + 2-Hydroxy-3-oxopropanoate [EC 4.1.2.20]. Catalysed by 2-dehydro-3-deoxyglucarate aldolase (garL, K01630).
- D-Glucarate <=> 2-Dehydro-3-deoxy-D-glucarate. Reaction R08056: D-Glucarate <=> 2-Dehydro-3-deoxy-D-glucarate + H2O [EC 4.2.1.40]. Catalysed by glucarate dehydratase (gudD, K01706).
- L-Gulonate <=> D-Fructuronate. Reaction R10848: L-Gulonate + NAD+ <=> D-Fructuronate + NADH + H+ [EC 1.1.1.380]. Catalysed by L-gulonate 5-dehydrogenase (rspB, K08322).
- 3-Dehydro-L-gulonate <=> (4R,5S)-4,5,6-Trihydroxy-2,3-dioxohexanoate. Reaction R02637: 3-Dehydro-L-gulonate + NAD+ <=> (4R,5S)-4,5,6-Trihydroxy-2,3-dioxohexanoate + NADH + H+ [EC 1.1.1.130]. Catalysed by 3-dehydro-L-gulonate 2-dehydrogenase (dlgD, K08092).
- (4R,5S)-4,5,6-Trihydroxy-2,3-dioxohexanoate <=> L-Lyxonate. Reaction R04784: (4R,5S)-4,5,6-Trihydroxy-2,3-dioxohexanoate + H2O <=> L-Lyxonate + CO2 [EC 4.1.1.-].
- L-Lyxonate <=> 2-Dehydro-3-deoxy-L-arabinonate. Reaction R12761: L-Lyxonate <=> 2-Dehydro-3-deoxy-L-arabinonate + H2O [EC 4.2.1.176]. Catalysed by L-lyxonate dehydratase (lxyD, K25260).
- 2-Dehydro-3-deoxy-L-arabinonate <=> 2,5-Dioxopentanoate. Reaction R02278: 2-Dehydro-3-deoxy-L-arabinonate <=> 2,5-Dioxopentanoate + H2O [EC 4.2.1.43]. Catalysed by 2-keto-3-deoxy-L-arabinonate dehydratase (araD, K13876).
- 3-Dehydro-L-gulonate <=> (4R,5S)-4,5,6-Trihydroxy-2,3-dioxohexanoate. Reaction R02639: 3-Dehydro-L-gulonate + NADP+ <=> (4R,5S)-4,5,6-Trihydroxy-2,3-dioxohexanoate + NADPH + H+ [EC 1.1.1.130]. Catalysed by 3-dehydro-L-gulonate 2-dehydrogenase (dlgD, K08092).
- 3-Dehydro-L-gulonate <=> 3-Dehydro-L-gulonate 6-phosphate. Reaction R07127: 3-Dehydro-L-gulonate + ATP <=> 3-Dehydro-L-gulonate 6-phosphate + ADP [EC 2.7.1.53]. Catalysed by L-xylulokinase (lyxK, K00880).
- L-Xylulose <=> L-Xylulose 5-phosphate. Reaction R01901: ATP + L-Xylulose <=> ADP + L-Xylulose 5-phosphate [EC 2.7.1.53]. Catalysed by L-xylulokinase (lyxK, K00880).
- L-Xylulose <=> L-Xylulose 1-phosphate. Reaction R01902: ATP + L-Xylulose <=> ADP + L-Xylulose 1-phosphate [EC 2.7.1.5]. Catalysed by rhamnulokinase (rhaB, K00848).
- L-Xylulose 1-phosphate <=> Glycolaldehyde. Reaction R01785: L-Xylulose 1-phosphate <=> Glycerone phosphate + Glycolaldehyde [EC 4.1.2.19]. Catalysed by rhamnulose-1-phosphate aldolase (rhaD, K01629).
- L-Xylulose <=> L-Arabitol. Reaction R01903: L-Arabitol + NAD+ <=> L-Xylulose + NADH + H+ [EC 1.1.1.12]. Catalysed by L-arabinitol 4-dehydrogenase (LADA, K25880).
- L-Arabitol <=> L-Arabinose. Reaction R01758: L-Arabitol + NAD+ <=> L-Arabinose + NADH + H+ [EC 1.1.1.21, 1.1.1.-]. Catalysed by aldehyde reductase (AKR1B, K00011); L-arabinose reductase (LARA, K25881).
- L-Arabinose <=> L-Arabinono-1,4-lactone. Reaction R01757: L-Arabinose + NAD+ <=> L-Arabinono-1,4-lactone + NADH + H+ [EC 1.1.1.376, 1.1.1.46]. Catalysed by L-arabinose 1-dehydrogenase (araA, K13873); L-arabinose 1-dehydrogenase [NAD(P)+] (araDH, K19660).
- L-Arabinono-1,4-lactone <=> L-Arabinonate. Reaction R02526: L-Arabinono-1,4-lactone + H2O <=> L-Arabinonate [EC 3.1.1.15]. Catalysed by L-arabinonolactonase (araB, K13874); D-xylono/L-arabinono-1,4-lactonase (xacC, K24443).
- L-Arabinonate <=> 2-Dehydro-3-deoxy-L-arabinonate. Reaction R02522: L-Arabinonate <=> 2-Dehydro-3-deoxy-L-arabinonate + H2O [EC 4.2.1.25]. Catalysed by L-arabonate dehydrase (araC, K13875).
- Reaction R01761: L-Arabinose <=> L-Ribulose [EC 5.3.1.4]. Catalysed by L-arabinose isomerase (araA, K01804).
- L-Arabinose <=> L-Arabinono-1,4-lactone. Reaction R10787: L-Arabinose + NADP+ <=> L-Arabinono-1,4-lactone + NADPH + H+ [EC 1.1.1.376]. Catalysed by L-arabinose 1-dehydrogenase (araA, K13873); L-arabinose 1-dehydrogenase [NAD(P)+] (araDH, K19660).
- L-Arabitol <=> L-Arabinose. Reaction R01759: L-Arabitol + NADP+ <=> L-Arabinose + NADPH + H+ [EC 1.1.1.21, 1.1.1.-]. Catalysed by aldehyde reductase (AKR1B, K00011).
- L-Arabitol <=> L-Ribulose. Reaction R02441: L-Arabitol + NAD+ <=> L-Ribulose + NADH + H+ [EC 1.1.1.13]. Enzyme: L-arabinitol 2-dehydrogenase.
- O-Succinyl-L-homoserine <=> 2-Oxobutanoate. Reaction R00999: O-Succinyl-L-homoserine + H2O <=> 2-Oxobutanoate + Succinate + Ammonia [EC 2.5.1.48]. Catalysed by cystathionine gamma-synthase (metB, K01739).
- O-Succinyl-L-homoserine <=> L-Homocysteine. Reaction R01288: O-Succinyl-L-homoserine + Hydrogen sulfide <=> L-Homocysteine + Succinate [EC 2.5.1.48, 2.5.1.-]. Catalysed by cystathionine gamma-synthase (metB, K01739); O-succinylhomoserine sulfhydrylase (metZ, K10764).
- Adenosyl cobyrinate hexaamide <=> Adenosyl cobinamide. Reaction R05226: Adenosyl cobyrinate hexaamide + (R)-1-Aminopropan-2-ol <=> Adenosyl cobinamide + H2O [EC 3.5.1.90]. Catalysed by adenosylcobinamide hydrolase (cbiZ, K08260).
- Cobamide coenzyme <=> Adenosyl cobinamide phosphate. Reaction R12857: Cobamide coenzyme + H2O <=> Adenosyl cobinamide phosphate + alpha-Ribazole. Catalysed by adenosylcobalamin phosphodiesterase (cbiR, K25496).
- Toluate <=> cis-1,2-Dihydroxy-4-methylcyclohexa-3,5-diene-1-carboxylate. Reaction R05291: Toluate + Oxygen + NADPH + H+ <=> cis-1,2-Dihydroxy-4-methylcyclohexa-3,5-diene-1-carboxylate + NADP+ [EC 1.14.12.-]. Catalysed by benzoate/toluate 1,2-dioxygenase subunit alpha (benA-xylX, K05549); benzoate/toluate 1,2-dioxygenase subunit beta (benB-xylY, K05550); benzoate/toluate 1,2-dioxygenase reductase component (benC-xylZ, K05784).
- cis-1,2-Dihydroxy-4-methylcyclohexa-3,5-diene-1-carboxylate <=> 4-Methylcatechol. Reaction R05293: cis-1,2-Dihydroxy-4-methylcyclohexa-3,5-diene-1-carboxylate + NADP+ <=> 4-Methylcatechol + CO2 + NADPH + H+ [EC 1.3.1.67]. Catalysed by dihydroxycyclohexadiene carboxylate dehydrogenase (benD-xylL, K05783).
- (GlcNAc)3 (Man)3 (Asn)1 <=> (GlcNAc)3 (LFuc)1 (Man)3 (Asn)1. Reaction R09319: GDP-L-fucose + G00014 <=> GDP + G10770 [EC 2.4.1.68]. Catalysed by glycoprotein 6-alpha-L-fucosyltransferase (FUT8, K00717).
- (GlcNAc)3 (LFuc)1 (Man)3 (Asn)1 <=> (Gal)1 (GlcNAc)3 (LFuc)1 (Man)3 (Asn)1. Reaction R09320: UDP-D-galactose + G10770 <=> UDP + G13057 [EC 2.4.1.-]. Catalysed by alpha 1,6-fucoside beta 1,4-galactosyltransferase (GALT-1, K14434).
- (Gal)1 (GlcNAc)3 (LFuc)1 (Man)3 (Asn)1 <=> (Gal)1 (GlcNAc)2 (LFuc)1 (Man)3 (Asn)1. Reaction R09323: G13057 + H2O <=> N-Acetyl-D-glucosamine + G13058 [EC 3.2.1.52]. Catalysed by hexosaminidase (HEX, K14459).
- (Gal)1 (GlcNAc)2 (LFuc)1 (Man)3 (Asn)1 <=> (Gal)1 (GlcNAc)2 (LFuc)2 (Man)3 (Asn)1. Reaction R09324: GDP-L-fucose + G13058 <=> GDP + G13059 [EC 2.4.1.-]. Catalysed by alpha-1,3-fucosyltransferase (FUT-1, FucTC, K14464).
- (GlcNAc)3 (LFuc)1 (Man)3 (Asn)1 <=> (GlcNAc)3 (LFuc)2 (Man)3. Reaction R11318: GDP-L-fucose + G10770 <=> GDP + G05477 [EC 2.4.1.214]. Catalysed by glycoprotein 3-alpha-L-fucosyltransferase (K00753).
- (GlcNAc)3 (LFuc)2 (Man)3 <=> (GlcNAc)2 (LFuc)2 (Man)3 (Asn)1. Reaction R11317: G05477 + H2O <=> G10920 + N-Acetyl-D-glucosamine [EC 3.2.1.52]. Catalysed by beta-hexosaminidase Fdl (FDL, K20730).
- (GlcNAc)4 (Man)3 (Asn)1 <=> (GlcNAc)4 (Man)3 (Xyl)1 (Asn)1. Reaction R06016: UDP-D-xylose + G00015 <=> UDP + G00179 [EC 2.4.2.38]. Catalysed by glycoprotein 2-beta-D-xylosyltransferase (XYLT, K03714).
- (GlcNAc)4 (Man)3 (Xyl)1 (Asn)1 <=> (GlcNAc)4 (LFuc)1 (Man)3 (Xyl)1 (Asn)1. Reaction R09318: GDP-L-fucose + G00179 <=> GDP + G13056 [EC 2.4.1.214]. Catalysed by glycoprotein 3-alpha-L-fucosyltransferase (K00753).
- L-Tryptophan <=> Indolepyruvate. Reaction R00675: L-Tryptophan + NAD+ + H2O <=> Indolepyruvate + Ammonia + NADH + H+ [EC 1.4.1.19]. Catalysed by tryptophan dehydrogenase (K28781).
- Indolepyruvate <=> 3-Methylindolepyruvate. Reaction R01973: S-Adenosyl-L-methionine + Indolepyruvate <=> S-Adenosyl-L-homocysteine + 3-Methylindolepyruvate [EC 2.1.1.47]. Enzyme: indolepyruvate C-methyltransferase.
- Indolepyruvate <=> Indole-3-acetaldehyde. Reaction R01974: Indolepyruvate <=> Indole-3-acetaldehyde + CO2 [EC 4.1.1.43, 4.1.1.74]. Catalysed by indolepyruvate decarboxylase (ipdC, K04103).
- Indole-3-acetaldehyde <=> Indole-3-acetate. Reaction R02678: Indole-3-acetaldehyde + NAD+ + H2O <=> Indole-3-acetate + NADH + H+ [EC 1.2.1.3]. Catalysed by aldehyde dehydrogenase (NAD+) (ALDH, K00128); aldehyde dehydrogenase family 9 member A1 (ALDH9A1, K00149); aldehyde dehydrogenase family 7 member A1 (ALDH7A1, K14085).
- Indole-3-acetaldehyde <=> Indole-3-acetate. Reaction R02681: Indole-3-acetaldehyde + Oxygen + H2O <=> Indole-3-acetate + Hydrogen peroxide [EC 1.2.3.7]. Catalysed by indole-3-acetaldehyde oxidase (AAO1_2, K11817); benzaldehyde dehydrogenase (NAD+) / indole-3-acetaldehyde oxidase (AAO4, K22417).
- Indolepyruvate <=> Indole-3-acetate. Reaction R10181: Indolepyruvate + NADPH + H+ + Oxygen <=> Indole-3-acetate + NADP+ + H2O + CO2 [EC 1.14.13.168]. Catalysed by indole-3-pyruvate monooxygenase (YUCCA, K11816).
- L-Tryptophan <=> Indolepyruvate. Reaction R00677: L-Tryptophan + H2O + Oxygen <=> Indolepyruvate + Ammonia + Hydrogen peroxide [EC 1.4.3.2]. Catalysed by L-amino-acid oxidase (IL4I1, K03334).
- L-Tryptophan <=> (Indol-3-yl)acetamide. Reaction R00679: L-Tryptophan + Oxygen <=> (Indol-3-yl)acetamide + CO2 + H2O [EC 1.13.12.3]. Catalysed by tryptophan 2-monooxygenase (iaaM, K00466).
- (Indol-3-yl)acetamide <=> Indole-3-acetate. Reaction R03096: (Indol-3-yl)acetamide + H2O <=> Indole-3-acetate + Ammonia [EC 3.5.1.4, 3.5.1.-]. Catalysed by amidase (amiE, K01426); indoleacetamide hydrolase (iaaH, K21801).
- (Indol-3-yl)acetamide <=> 3-Indoleacetonitrile. Reaction R04020: (Indol-3-yl)acetamide <=> 3-Indoleacetonitrile + H2O [EC 4.2.1.84]. Catalysed by nitrile hydratase subunit alpha (nthA, K01721); nitrile hydratase subunit beta (nthB, K20807).
- 3-Indoleacetonitrile <=> Indole-3-acetate. Reaction R03093: 3-Indoleacetonitrile + 2 H2O <=> Indole-3-acetate + Ammonia [EC 3.5.5.1]. Catalysed by nitrilase (K01501).
- L-Tryptophan <=> (Indol-3-yl)glycolaldehyde. Reaction R00681: L-Tryptophan + Oxygen <=> (Indol-3-yl)glycolaldehyde + Ammonia + CO2 [EC 1.13.99.3]. Enzyme: tryptophan 2'-dioxygenase.
- L-Tryptophan <=> Indolepyruvate. Reaction R00684: L-Tryptophan + 2-Oxoglutarate <=> Indolepyruvate + L-Glutamate [EC 2.6.1.27]. Catalysed by tryptophan aminotransferase (Tam1, K14265).
- L-Tryptophan <=> Indole-3-acetaldehyde oxime. Reaction R08160: L-Tryptophan + 2 [Reduced NADPH---hemoprotein reductase] + 2 Oxygen <=> Indole-3-acetaldehyde oxime + 2 [Oxidized NADPH---hemoprotein reductase] + CO2 + 3 H2O [EC 1.14.14.156]. Catalysed by tryptophan N-monooxygenase (CYP79B1_2, K11812); tryptophan N-monooxygenase (CYP79B3, K11813).
- Indole-3-acetaldehyde oxime <=> 3-Indoleacetonitrile. Reaction R04093: Indole-3-acetaldehyde oxime <=> 3-Indoleacetonitrile + H2O [EC 4.8.1.3]. Catalysed by indoleacetaldoxime dehydratase (CYP71A13, K11868).
- Indole-3-acetaldehyde oxime <=> S-(Indolylmethylthiohydroximoyl)-L-cysteine. Reaction R08168: Indole-3-acetaldehyde oxime + L-Cysteine + NADPH + Oxygen + H+ <=> S-(Indolylmethylthiohydroximoyl)-L-cysteine + NADP+ + 2 H2O [EC 1.14.14.45]. Catalysed by aromatic aldoxime N-monooxygenase (CYP83B1, K11818).
- S-(Indolylmethylthiohydroximoyl)-L-cysteine <=> Indolylmethylthiohydroximate. Reaction R08170: S-(Indolylmethylthiohydroximoyl)-L-cysteine + H2O <=> Indolylmethylthiohydroximate + Pyruvate + Ammonia [EC 4.4.1.-]. Catalysed by S-alkyl-thiohydroximate lyase SUR1 (SUR1, RTY, K11819).
- Indolylmethylthiohydroximate <=> Indolylmethyl-desulfoglucosinolate. Reaction R08164: Indolylmethylthiohydroximate + UDP-glucose <=> Indolylmethyl-desulfoglucosinolate + UDP [EC 2.4.1.195]. Catalysed by N-hydroxythioamide S-beta-glucosyltransferase (UGT74B1, K11820).
- Indolylmethyl-desulfoglucosinolate <=> Glucobrassicin. Reaction R08167: Indolylmethyl-desulfoglucosinolate + 3'-Phosphoadenylyl sulfate <=> Glucobrassicin + Adenosine 3',5'-bisphosphate [EC 2.8.2.24]. Catalysed by aromatic desulfoglucosinolate sulfotransferase (ST5A, SOT16, K11821).
- Glucobrassicin <=> 3-Indoleacetonitrile. Reaction R04094: Glucobrassicin + H2O <=> 3-Indoleacetonitrile + D-Glucose + Sulfate + Sulfur [EC 3.2.1.147]. Catalysed by myrosinase (K01237).
- Reaction R08606: Indole-3-acetaldehyde oxime <=> Indole-3-acetaldehyde [EC 1.7.3.-].
- L-Tryptophan <=> Indolepyruvate. Reaction R10180: L-Tryptophan + Pyruvate <=> Indolepyruvate + L-Alanine [EC 2.6.1.99]. Catalysed by L-tryptophan---pyruvate aminotransferase (TAA1, K16903).
- Phenylacetyl-CoA <=> Phenylglyoxylyl-CoA. Reaction R07222: Phenylacetyl-CoA + H2O + 2 Quinone <=> Phenylglyoxylyl-CoA + 2 Hydroquinone [EC 1.17.5.1]. Catalysed by phenylacetyl-CoA:acceptor oxidoreductase accessory protein (padA, K18360); phenylacetyl-CoA:acceptor oxidoreductase (padB, K18361); phenylacetyl-CoA:acceptor oxidoreductase 27-kDa subunit (padC, K18362); phenylacetyl-CoA:acceptor oxidoreductase 26-kDa subunit (padD, K18363).
- Phenylglyoxylyl-CoA <=> alpha-Oxo-benzeneacetic acid. Reaction R07294: Phenylglyoxylyl-CoA + H2O <=> alpha-Oxo-benzeneacetic acid + CoA [EC 3.1.2.25]. Catalysed by phenylacetyl-CoA:acceptor oxidoreductase accessory protein (padA, K18360); phenylacetyl-CoA:acceptor oxidoreductase (padB, K18361); phenylacetyl-CoA:acceptor oxidoreductase 27-kDa subunit (padC, K18362); phenylacetyl-CoA:acceptor oxidoreductase 26-kDa subunit (padD, K18363).
- alpha-Oxo-benzeneacetic acid <=> Benzoyl-CoA. Reaction R02450: alpha-Oxo-benzeneacetic acid + CoA + NAD+ <=> Benzoyl-CoA + CO2 + NADH + H+ [EC 1.2.1.58]. Catalysed by phenylglyoxylate dehydrogenase alpha subunit (padG, K18355); phenylglyoxylate dehydrogenase beta subunit (padI, K18356); phenylglyoxylate dehydrogenase gamma subunit (padE, K18357); phenylglyoxylate dehydrogenase delta subunit (padF, K18358); phenylglyoxylate dehydrogenase epsilon subunit (padH, K18359).
- Benzoyl-CoA <=> Benzoate. Reaction R01422: ATP + Benzoate + CoA <=> AMP + Diphosphate + Benzoyl-CoA [EC 6.2.1.25]. Catalysed by 4-hydroxybenzoate-CoA ligase (hbaA, K04105); benzoate-CoA ligase (badA, K04110).
- Benzoyl-CoA <=> 4-Hydroxybenzoyl-CoA. Reaction R05316: 4-Hydroxybenzoyl-CoA + Reduced ferredoxin <=> Benzoyl-CoA + Oxidized ferredoxin + H2O [EC 1.1.7.1]. Catalysed by 4-hydroxybenzoyl-CoA reductase subunit gamma (hcrC, hbaB, K04107); 4-hydroxybenzoyl-CoA reductase subunit alpha (hcrA, hbaC, K04108); 4-hydroxybenzoyl-CoA reductase subunit beta (hcrB, hbaD, K04109).
- 4-Hydroxybenzoyl-CoA <=> 4-Hydroxybenzoate. Reaction R01300: ATP + 4-Hydroxybenzoate + CoA <=> AMP + Diphosphate + 4-Hydroxybenzoyl-CoA [EC 6.2.1.27]. Catalysed by 4-hydroxybenzoate-CoA ligase (hbaA, K04105); 3-hydroxybenzoate/4-hydroxybenzoate---CoA ligase (hcl, K20458).
- 4-Hydroxybenzoyl-CoA <=> 4-Hydroxybenzoate. Reaction R01301: 4-Hydroxybenzoyl-CoA + H2O <=> 4-Hydroxybenzoate + CoA [EC 3.1.2.23]. Catalysed by 4-hydroxybenzoyl-CoA thioesterase (K01075).
- Phenylacetyl-CoA <=> Phenylacetic acid. Reaction R09840: Phenylacetyl-CoA + H2O <=> Phenylacetic acid + CoA [EC 3.1.2.-]. Catalysed by acyl-CoA thioesterase (paaI, K02614).
- 3-Oxoadipyl-CoA <=> 3-Oxoadipate. Reaction R02990: Succinyl-CoA + 3-Oxoadipate <=> Succinate + 3-Oxoadipyl-CoA [EC 2.8.3.6]. Catalysed by 3-oxoadipate CoA-transferase, alpha subunit (pcaI, K01031); 3-oxoadipate CoA-transferase, beta subunit (pcaJ, K01032).
- 3-Oxoadipate <=> 2-Maleylacetate. Reaction R02988: 3-Oxoadipate + NAD+ <=> 2-Maleylacetate + NADH + H+ [EC 1.3.1.32]. Catalysed by maleylacetate reductase (K00217).
- 3-Oxoadipate <=> 2-Maleylacetate. Reaction R02989: 3-Oxoadipate + NADP+ <=> 2-Maleylacetate + NADPH + H+ [EC 1.3.1.32]. Catalysed by maleylacetate reductase (K00217).
- 3,4-Dihydroxy-L-phenylalanine <=> L-Tyrosine. Reaction R00031: Oxygen + 2 L-Tyrosine <=> 2 3,4-Dihydroxy-L-phenylalanine [EC 1.10.3.1, 1.14.18.1]. Catalysed by polyphenol oxidase (K00422).
- 3,4-Dihydroxy-L-phenylalanine <=> Dopaquinone. Reaction R00045: Oxygen + 2 3,4-Dihydroxy-L-phenylalanine <=> 2 Dopaquinone + 2 H2O [EC 1.10.3.1, 1.14.18.1]. Catalysed by polyphenol oxidase (K00422).
- 3,4-Dihydroxy-L-phenylalanine <=> 3-(3,4-Dihydroxyphenyl)pyruvate. Reaction R02077: 3,4-Dihydroxy-L-phenylalanine + 2-Oxoglutarate <=> 3-(3,4-Dihydroxyphenyl)pyruvate + L-Glutamate [EC 2.6.1.49]. Enzyme: dihydroxyphenylalanine transaminase.
- Links 3,4-Dihydroxy-L-phenylalanine + Betalamic acid and Dopaxanthin. Reaction R08827: 3,4-Dihydroxy-L-phenylalanine + Betalamic acid <=> Dopaxanthin + H2O. Non-enzymatic.
- 3,4-Dihydroxy-L-phenylalanine <=> 3-(3,4-Dihydroxyphenyl)pyruvate. Reaction R08920: 2 3,4-Dihydroxy-L-phenylalanine + Oxygen <=> 2 3-(3,4-Dihydroxyphenyl)pyruvate + 2 Ammonia [EC 1.13.12.15]. Enzyme: 3,4-dihydroxyphenylalanine oxidative deaminase.
- 3,4-Dihydroxy-L-phenylalanine <=> 3,4-Dihydroxyphenylacetaldehyde. Reaction R11916: 3,4-Dihydroxy-L-phenylalanine + Oxygen + H2O <=> 3,4-Dihydroxyphenylacetaldehyde + CO2 + Ammonia + Hydrogen peroxide [EC 4.1.1.107]. Catalysed by 3,4-dihydroxyphenylacetaldehyde synthase (K01618).
- 3,4-Dihydroxyphenylacetaldehyde <=> 3,4-Dihydroxyphenylacetate. Reaction R03300: 3,4-Dihydroxyphenylacetaldehyde + NAD+ + H2O <=> 3,4-Dihydroxyphenylacetate + NADH + H+ [EC 1.2.1.29, 1.2.1.39, 1.2.1.5]. Catalysed by aldehyde dehydrogenase (NAD(P)+) (ALDH3, K00129); phenylacetaldehyde dehydrogenase (feaB, tynC, K00146).
- 3,4-Dihydroxyphenylacetaldehyde <=> 3,4-Dihydroxyphenylacetate. Reaction R03302: 3,4-Dihydroxyphenylacetaldehyde + NADP+ + H2O <=> 3,4-Dihydroxyphenylacetate + NADPH + H+ [EC 1.2.1.5]. Catalysed by aldehyde dehydrogenase (NAD(P)+) (ALDH3, K00129).
- 3,4-Dihydroxy-L-phenylalanine <=> L-Tyrosine. Reaction R12611: L-Tyrosine + Hydrogen peroxide <=> 3,4-Dihydroxy-L-phenylalanine + H2O [EC 1.11.2.6]. Catalysed by L-tyrosine peroxygenase (lmbB2, K24287).
- Links Betanin and Lampranthin II. Reaction R08823: Betanin + 1-O-Feruloyl-beta-D-glucose <=> Lampranthin II + D-Glucose [EC 2.3.1.-].
- Links Amaranthin and Celosianin II. Reaction R08819: Amaranthin + 1-O-Feruloyl-beta-D-glucose <=> Celosianin II + D-Glucose [EC 2.3.1.-].
- L-Formylkynurenine <=> Formylanthranilate. Reaction R03936: L-Formylkynurenine + H2O <=> Formylanthranilate + L-Alanine [EC 3.7.1.3]. Catalysed by kynureninase (KYNU, kynU, K01556).
- Formylanthranilate <=> Anthranilate. Reaction R00988: Formylanthranilate + H2O <=> Formate + Anthranilate [EC 3.5.1.9]. Catalysed by arylformamidase (AFMID, K01432); arylformamidase (kynB, K07130); kynurenine formamidase (BNA7, K14263).
- Anthranilate <=> L-Kynurenine. Reaction R00987: L-Kynurenine + H2O <=> Anthranilate + L-Alanine [EC 3.7.1.3]. Catalysed by kynureninase (KYNU, kynU, K01556).
- L-Kynurenine <=> 4-(2-Aminophenyl)-2,4-dioxobutanoate. Reaction R01956: L-Kynurenine + 2-Oxoglutarate <=> 4-(2-Aminophenyl)-2,4-dioxobutanoate + L-Glutamate [EC 2.6.1.7]. Catalysed by kynurenine---oxoglutarate transaminase / cysteine-S-conjugate beta-lyase / glutamine---phenylpyruvate transaminase (CCBL, K00816); kynurenine/2-aminoadipate aminotransferase (AADAT, KAT2, K00825); kynurenine aminotransferase (BNA3, K14264).
- 4-(2-Aminophenyl)-2,4-dioxobutanoate <=> 4-Hydroxy-2-quinolinecarboxylic acid. Reaction R03445: 4-(2-Aminophenyl)-2,4-dioxobutanoate <=> 4-Hydroxy-2-quinolinecarboxylic acid + H2O [EC 2.6.1.63, 2.6.1.7]. Enzyme: kynurenine---glyoxylate transaminase.
- Anthranilate <=> 3-Hydroxyanthranilate. Reaction R09517: Anthranilate + FADH2 + Oxygen <=> 3-Hydroxyanthranilate + FAD + H2O [EC 1.14.14.8]. Catalysed by anthranilate 3-monooxygenase (FAD) / 4-hydroxyphenylacetate 3-monooxygenase (K16901); FAD reductase [NAD(P)H] (K16902).
- 3-Hydroxyanthranilate <=> 2-Aminophenol. Reaction R02669: 3-Hydroxyanthranilate <=> 2-Aminophenol + CO2 [EC 4.1.1.-].
- 2-Aminophenol <=> 2-Aminophenoxazin-3-one. Reaction R00074: 4 2-Aminophenol + 3 Oxygen <=> 2 2-Aminophenoxazin-3-one + 6 H2O [EC 1.10.3.4]. Catalysed by grixazone synthase / o-aminophenol oxidase (griF, K20204); o-aminophenol oxidase (phsA, K20219).
- 3-Hydroxyanthranilate <=> Cinnavalininate. Reaction R02670: 2 3-Hydroxyanthranilate + 4 Oxygen <=> Cinnavalininate + 2 Superoxide + 2 Hydrogen peroxide + 2 H+ [EC 1.11.1.21, 1.11.1.6]. Catalysed by catalase (katE, CAT, K03781); catalase-peroxidase (katG, K03782).
- Nicotinate D-ribonucleotide <=> Nicotinate. Reaction R01724: Nicotinate D-ribonucleotide + Diphosphate + ADP + Orthophosphate <=> Nicotinate + 5-Phospho-alpha-D-ribose 1-diphosphate + ATP + H2O + H+ [EC 6.3.4.21]. Catalysed by nicotinate phosphoribosyltransferase (pncB, NAPRT1, K00763).
- Nicotinate <=> Nicotinamide. Reaction R01268: Nicotinamide + H2O <=> Nicotinate + Ammonia [EC 3.5.1.19]. Catalysed by nicotinamidase (PNC1, K01440); nicotinamidase/pyrazinamidase (pncA, K08281); nicotinamidase (NIC1, K28925); nicotinamidase (NIC2_3, K28926).
- Nicotinamide <=> 1-Methylnicotinamide. Reaction R01269: S-Adenosyl-L-methionine + Nicotinamide + H+ <=> S-Adenosyl-L-homocysteine + 1-Methylnicotinamide [EC 2.1.1.1]. Catalysed by nicotinamide N-methyltransferase (NNMT, K00541).
- 1-Methylnicotinamide <=> N1-Methyl-4-pyridone-5-carboxamide. Reaction R04085: 1-Methylnicotinamide + Oxygen + H2O <=> N1-Methyl-4-pyridone-5-carboxamide + Hydrogen peroxide + H+ [EC 1.2.3.1]. Catalysed by aldehyde oxidase (AOX, K00157).
- 1-Methylnicotinamide <=> N1-Methyl-2-pyridone-5-carboxamide. Reaction R08408: 1-Methylnicotinamide + Oxygen + H2O <=> N1-Methyl-2-pyridone-5-carboxamide + Hydrogen peroxide + H+ [EC 1.2.3.1]. Catalysed by aldehyde oxidase (AOX, K00157).
- Nicotinate <=> 6-Hydroxynicotinate. Reaction R01720: Nicotinate + NADP+ + H2O <=> 6-Hydroxynicotinate + NADPH + H+ [EC 1.17.1.5]. Catalysed by nicotinate dehydrogenase FAD-subunit (ndhF, K20445); nicotinate dehydrogenase small FeS subunit (ndhS, K20446); nicotinate dehydrogenase large molybdopterin subunit (ndhL, K20447); nicotinate dehydrogenase medium molybdopterin subunit (ndhM, K20448).
- Nicotinate D-ribonucleotide <=> Deamino-NAD+. Reaction R03004: Deamino-NAD+ + H2O <=> AMP + Nicotinate D-ribonucleotide [EC 3.6.1.22, 3.6.1.9]. Catalysed by ectonucleotide pyrophosphatase/phosphodiesterase family member 1/3 (ENPP1_3, CD203, K01513); NAD+ diphosphatase (NUDT12_13, nudC, K03426); nucleoside triphosphate diphosphatase (mazG, K04765).
- Nicotinate D-ribonucleotide <=> Nicotinate D-ribonucleoside. Reaction R03346: Nicotinate D-ribonucleotide + H2O <=> Nicotinate D-ribonucleoside + Orthophosphate [EC 3.1.3.5, 3.1.3.-]. Catalysed by 5'-nucleotidase (K01081); 5'-nucleotidase (nagD, K02566); 5'/3'-nucleotidase (surE, K03787); 2',3'-cyclic-nucleotide 2'-phosphodiesterase / 3'-nucleotidase / 5'-nucleotidase (yfkN, K08693); 5'-nucleotidase / UDP-sugar diphosphatase (ushA, K11751); IMP and pyridine-specific 5'-nucleotidase (ISN1, K18550); pyrimidine and pyridine-specific 5'-nucleotidase (SDT1, K18551); 5'-nucleotidase (NT5E, CD73, K19970).
- Nicotinate D-ribonucleoside <=> Nicotinate. Reaction R02295: Nicotinate D-ribonucleoside + Orthophosphate <=> Nicotinate + alpha-D-Ribose 1-phosphate + H+ [EC 2.4.2.1]. Catalysed by purine-nucleoside phosphorylase (punA, PNP, K03783); purine-nucleoside phosphorylase (deoD, K03784).
- Nicotinate D-ribonucleoside <=> Nicotinate. Reaction R10046: Nicotinate D-ribonucleoside + H2O <=> Nicotinate + D-Ribose [EC 3.2.2.3]. Catalysed by uridine nucleosidase (URH1, K01240).
- Nicotinate D-ribonucleotide <=> Nicotinate D-ribonucleoside. Reaction R03347: Nicotinate D-ribonucleotide + ADP <=> Nicotinate D-ribonucleoside + ATP [EC 2.7.1.173]. Catalysed by nicotinamide/nicotinate riboside kinase (NRK1_2, K10524).
- NAD+ <=> Nicotinamide. Reaction R00102: NAD+ + H2O <=> Nicotinamide + ADP-ribose [EC 3.2.2.5, 3.2.2.6, 3.5.1.-]. Catalysed by ADP-ribosyl cyclase 1 (CD38, K01242); ADP-ribosyl cyclase 2 (BST1, CD157, K18152); NAD+ glycohydrolase (nga, K18153); ADP-ribosyltransferase 2 / NAD+ glycohydrolase (ART2, RT6, K19980); NAD(+) hydrolase SARM1 (SARM1, SAMD2, K27536).
- NAD+ <=> NADP+. Reaction R00104: ATP + NAD+ <=> ADP + NADP+ [EC 2.7.1.23]. Catalysed by NAD+ kinase (ppnK, NADK, K00858).
- NAD+ <=> NADP+. Reaction R00112: NADPH + NAD+ <=> NADP+ + NADH [EC 1.6.1.1, 1.6.1.3]. Catalysed by NAD(P) transhydrogenase (sthA, udhA, K00322).
- Links NAD+ + (15S)-15-Hydroxy-5,8,11-cis-13-trans-eicosatetraenoate and NADH + 15-OxoETE. Reaction R04517: (15S)-15-Hydroxy-5,8,11-cis-13-trans-eicosatetraenoate + NAD+ <=> 15-OxoETE + NADH + H+ [EC 1.1.1.232]. Enzyme: 15-hydroxyicosatetraenoate dehydrogenase.
- Links NAD+ and NADH. Reaction R07428: Campest-4-en-3beta-ol + NAD+ <=> Campest-4-en-3-one + NADH + H+.
- NAD+ <=> Nicotinamide. Reaction R10633: NAD+ + Histone N6-acetyl-L-lysine + H2O <=> Nicotinamide + Histone-L-lysine + O-Acetyl-ADP-ribose + H+ [EC 2.3.1.286]. Catalysed by NAD-dependent protein deacetylase SIR2 (SIR2, K11121); NAD-dependent protein deacetylase sirtuin 1 (SIRT1, SIR2L1, K11411); NAD-dependent protein deacetylase sirtuin 2 (SIRT2, SIR2L2, K11412); NAD-dependent protein deacetylase sirtuin 3 (SIRT3, SIR2L3, K11413); NAD-dependent protein deacetylase/lipoamidase sirtuin 4 (SIRT4, SIR2L4, K11414); NAD-dependent protein deacetylase sirtuin 5 (SIRT5, SIR2L5, K11415); NAD-dependent protein deacetylase sirtuin 6 (SIRT6, SIR2L6, K11416); NAD-dependent protein deacetylase sirtuin 7 (SIRT7, SIR2L7, K11417); NAD-dependent protein deacetylase/lipoamidase (cobB, srtN, K12410).
- NAD+ <=> Nicotinamide. Reaction R10634: NAD+ + Protein N6-acetyl-L-lysine + H2O <=> Nicotinamide + Protein lysine + O-Acetyl-ADP-ribose + H+ [EC 2.3.1.286]. Catalysed by NAD-dependent protein deacetylase SIR2 (SIR2, K11121); NAD-dependent protein deacetylase sirtuin 1 (SIRT1, SIR2L1, K11411); NAD-dependent protein deacetylase sirtuin 2 (SIRT2, SIR2L2, K11412); NAD-dependent protein deacetylase sirtuin 3 (SIRT3, SIR2L3, K11413); NAD-dependent protein deacetylase/lipoamidase sirtuin 4 (SIRT4, SIR2L4, K11414); NAD-dependent protein deacetylase sirtuin 5 (SIRT5, SIR2L5, K11415); NAD-dependent protein deacetylase sirtuin 6 (SIRT6, SIR2L6, K11416); NAD-dependent protein deacetylase sirtuin 7 (SIRT7, SIR2L7, K11417); NAD-dependent protein deacetylase/lipoamidase (cobB, srtN, K12410).
- NAD+ <=> NADP+. Reaction R13176: NADPH + NAD+ + H+ <=> NADP+ + NADH + H+ [EC 7.1.1.1]. Catalysed by proton-translocating NAD(P)+ transhydrogenase (NNT, K00323); proton-translocating NAD(P)+ transhydrogenase subunit alpha (pntA, K00324); proton-translocating NAD(P)+ transhydrogenase subunit beta (pntB, K00325).
- Thebaine <=> Neopinone. Reaction R05126: Thebaine + 2-Oxoglutarate + Oxygen <=> Neopinone + Formaldehyde + Succinate + CO2 [EC 1.14.11.31]. Catalysed by thebaine 6-O-demethylase (T6ODM, K14976).
- Morphinone <=> Morphine. Reaction R03591: Morphine + NAD+ <=> Morphinone + NADH + H+ [EC 1.1.1.218]. Catalysed by morphine 6-dehydrogenase (morA, K03378).
- dGDP <=> dGTP. Reaction R01858: dGTP + Pyruvate <=> dGDP + Phosphoenolpyruvate [EC 2.7.1.40]. Catalysed by pyruvate kinase (PK, pyk, K00873); pyruvate kinase isozymes R/L (PKLR, K12406).
- dGDP <=> dGMP. Reaction R02090: ATP + dGMP <=> ADP + dGDP [EC 2.7.4.12, 2.7.4.8]. Catalysed by guanylate kinase (gmk, GUK1, K00942).
- dCDP <=> dCMP. Reaction R01665: ATP + dCMP <=> ADP + dCDP [EC 2.7.4.14, 2.7.4.25]. Catalysed by CMP/dCMP kinase (cmk, K00945); pantoate ligase / CMP/dCMP kinase (panC-cmk, K13799); UMP-CMP kinase (CMPK1, UMPK, K13800); UMP-CMP kinase 2, mitochondrial (CMPK2, K13809).
- dCDP <=> dCMP. Reaction R01667: dCDP + H2O <=> dCMP + Orthophosphate [EC 3.6.1.12]. Catalysed by dCTP diphosphatase (DCTPP1, K16904).
- 4-Methyl-2-oxopentanoate <=> L-Leucine. Reaction R01088: L-Leucine + H2O + NAD+ <=> 4-Methyl-2-oxopentanoate + Ammonia + NADH + H+ [EC 1.4.1.9]. Catalysed by leucine dehydrogenase (K00263).
- Links Enzyme N6-(lipoyl)lysine + 4-Methyl-2-oxopentanoate and [Dihydrolipoyllysine-residue (2-methylpropanoyl)transferase] S-(3-methylbutanoyl)dihydrolipoyllysine. Reaction R01702: 4-Methyl-2-oxopentanoate + Enzyme N6-(lipoyl)lysine <=> [Dihydrolipoyllysine-residue (2-methylpropanoyl)transferase] S-(3-methylbutanoyl)dihydrolipoyllysine + CO2 [EC 1.2.4.4]. Catalysed by 2-oxoisovalerate dehydrogenase E1 component subunit alpha (BCKDHA, bkdA1, K00166); 2-oxoisovalerate dehydrogenase E1 component subunit beta (BCKDHB, bkdA2, K00167); 2-oxoisovalerate dehydrogenase E1 component (bkdA, K11381).
- 4-Methyl-2-oxopentanoate <=> 3-Methylbutanoyl-CoA. Reaction R08566: 4-Methyl-2-oxopentanoate + CoA + 2 Oxidized ferredoxin <=> 3-Methylbutanoyl-CoA + CO2 + 2 Reduced ferredoxin + H+ [EC 1.2.7.7]. Catalysed by 2-oxoisovalerate ferredoxin oxidoreductase alpha subunit (vorA, K00186); 2-oxoisovalerate ferredoxin oxidoreductase beta subunit (vorB, K00187); 2-oxoisovalerate ferredoxin oxidoreductase delta subunit (vorD, K00188); 2-oxoisovalerate/pyruvate ferredoxin oxidoreductase gamma subunit (vorG, porG, K00189).
- (22S)-22-Hydroxycampest-4-en-3-one <=> Campest-4-en-3-one. Reaction R07452: Campest-4-en-3-one + Oxygen + [Reduced NADPH---hemoprotein reductase] <=> (22S)-22-Hydroxycampest-4-en-3-one + [Oxidized NADPH---hemoprotein reductase] + H2O [EC 1.14.14.178, 1.14.13.-]. Catalysed by steroid 22S-hydroxylase (CYP90B, DWF4, K09587); steroid 22S-hydroxylase (CYP724, D11, K12639).
- 22alpha-Hydroxy-5alpha-campestan-3-one <=> 5alpha-Campestan-3-one. Reaction R07453: 5alpha-Campestan-3-one + Oxygen + [Reduced NADPH---hemoprotein reductase] <=> 22alpha-Hydroxy-5alpha-campestan-3-one + [Oxidized NADPH---hemoprotein reductase] + H2O [EC 1.14.14.178, 1.14.13.-]. Catalysed by steroid 22S-hydroxylase (CYP90B, DWF4, K09587); steroid 22S-hydroxylase (CYP724, D11, K12639).
- 5alpha-Campestan-3-one <=> Campest-4-en-3-one. Reaction R07429: Campest-4-en-3-one + NADPH + H+ <=> 5alpha-Campestan-3-one + NADP+ [EC 1.3.1.22]. Catalysed by steroid 5-alpha-reductase (DET2, K09591).
- 3-Dehydro-6-deoxoteasterone <=> 6-Deoxoteasterone. Reaction R07449: 6-Deoxoteasterone <=> 3-Dehydro-6-deoxoteasterone [EC 1.14.-.-]. Catalysed by steroid 3-oxidase (CYP90D2, D2, K09589).
- 6-Deoxoteasterone <=> 6-Deoxocathasterone. Reaction R07448: 6-Deoxocathasterone + Oxygen <=> 6-Deoxoteasterone + H2O [EC 1.14.-.-]. Catalysed by 3-epi-6-deoxocathasterone 23-monooxygenase (CYP90C1, ROT3, K12637); 3-epi-6-deoxocathasterone 23-monooxygenase (CYP90D1, K12638).
- 3-Dehydro-6-deoxoteasterone <=> 6-Deoxoteasterone. Reaction R12965: 6-Deoxoteasterone + [Reduced NADPH---hemoprotein reductase] + Oxygen <=> 3-Dehydro-6-deoxoteasterone + [Oxidized NADPH---hemoprotein reductase] + 2 H2O [EC 1.14.19.79]. Catalysed by 3beta,22alpha-dihydroxysteroid 3-dehydrogenase (CYP90A1, CPD, K09588).
- GDP-mannose <=> GDP-D-mannuronate. Reaction R00880: GDP-mannose + H2O + 2 NAD+ <=> GDP-D-mannuronate + 2 NADH + 2 H+ [EC 1.1.1.132]. Catalysed by GDP-mannose 6-dehydrogenase (algD, K00066).
- GDP-D-mannuronate <=> (beta-D-Mannuronate)n. Reaction R08692: GDP-D-mannuronate + (beta-D-Mannuronate)n <=> (beta-D-Mannuronate)n + GDP [EC 2.4.1.33]. Catalysed by mannuronan synthase (alg8, K19290); mannuronan synthase (alg44, K19291).
- Reaction R08693: (beta-D-Mannuronate)n <=> (Alginate)n [EC 5.1.3.37]. Catalysed by mannuronan 5-epimerase (algG, K01795).
